SUZ12 (Homo sapiens): relations recorded in Comparative Toxicogenomics Database
This database curates links between chemicals and genes. Its gene-to-gene pairs are inferred by rule, often only because both genes are linked to the same chemical, so the cited papers may not show a direct effect.

SUZ12 has its expression controlled by INS [PMID 28628672].
SUZ12 is affected by (-)-demecolcine [PMID 23649840]; 2,2',4,4'-Tetrabromodiphenyl ether [PMID 31675489]; 2,4,6-tribromophenol [PMID 31675489]; 2,4-dibromophenyl 2,4,6-tribromophenyl ether [PMID 31675489]; 3-isobutyl-1-methyl-7H-xanthine [PMID 28628672]; FR900359 [PMID 37730182]; Selenium [PMID 19244175]; Vincristine [PMID 23649840]; Vitamin E [PMID 19244175]; aflatoxin M1 [PMID 30928695]; aristolochic acid A [PMID 33212167]; atrazine [PMID 22378314]; benzo[a]pyrene diol epoxide I [PMID 19150397]; bisphenol A [PMID 20170705, 21786754, 33376534]; bisphenol F [PMID 28628672]; caffeine [PMID 35688186]; cisplatin [PMID 27594783]; coumarin [PMID 35688186]; curcumin [PMID 18421014]; decabromodiphenyl ether [PMID 31675489]; dexamethasone [PMID 28628672]; enzalutamide [PMID 32805266]; hydrogen peroxide [PMID 18951874]; indometacin [PMID 28628672]; ivermectin [PMID 32959892].
SUZ12 is affected by kojic acid [PMID 16595896]; paracetamol [PMID 22230336]; perfluorooctane-1-sulfonic acid [PMID 27153767]; picoxystrobin [PMID 33512557]; rotenone [PMID 33512557]; sunitinib [PMID 31533062]; testosterone [PMID 33359661]; trichostatin A [PMID 26272509]; valproic acid [PMID 24383497].
SUZ12 is in a complex with AR; EED [PMID 12351676, 12435631, 14681455, 15882624, 22315224, 27121947 and 4 more]; EZH2 [PMID 12351676, 12435631, 14681455, 21447565, 22315224, 27121947 and 4 more].